presynaptic neuron 1 activation to epilepsy
Adverse outcome pathway 230, AOP-Wiki

Events in order:
1. Molecular initiating event: Activated, presynaptic neuron 1 [molecular level]
2. Key event: Treat, carbamazepine [molecular level]
3. Key event: Increased, glutamate [molecular level]
4. Key event: Binding to voltage-gated sodium channel [molecular level]
5. Key event: Activated, NMDA receptor [molecular level]
6. Key event: Increased, intracellular sodium (Na+) [molecular level]
7. Key event: Activated, voltage-gated sodium channel [molecular level]
8. Key event: Activated, membrane depolarization [cellular level]
9. Key event: Increased, hippocampal hyperdepolarization [molecular level]
10. Key event: Increased, seizure [individual level]
11. Adverse outcome: Increased, epilepsy [individual level]

Causal links:
- Activated, presynaptic neuron 1 leads to Increased, glutamate (adjacent)
- Treat, carbamazepine leads to Binding to voltage-gated sodium channel (adjacent)
- Increased, glutamate leads to Activated, NMDA receptor (adjacent)
- Activated, NMDA receptor leads to Increased, intracellular sodium (Na+) (adjacent)
- Increased, intracellular sodium (Na+) leads to Activated, voltage-gated sodium channel (adjacent)
- Activated, voltage-gated sodium channel leads to Activated, membrane depolarization (adjacent)
- Activated, membrane depolarization leads to Increased, hippocampal hyperdepolarization (adjacent)
- Increased, hippocampal hyperdepolarization leads to Increased, seizure (adjacent)
- Increased, seizure leads to Increased, epilepsy (adjacent)